Relations between molecules in a Homo sapiens pathway from PathBank.
These relations were computed from reaction records, so a cited paper may support only one of the underlying steps.

- Each of CACNA1C, CACNA2D2, CACNB1 catalyses a step that precedes the step catalysed by ITPR1.
- ITPR1 controls transport of the chemical calcium(2+) [PMID 1693919, 11413485, 12471263, 15545263, 16920709, 17429043 and 5 more].
- Found in complexes with one another: CACNA1C, CACNA1D, CACNA1F, CACNA1S.
- Found in complexes with one another: CACNA1C, CACNA2D2, CACNB1.
- Found in complexes with one another: ACTN4, CAMK2A, LRRC7 [PMID 11160423].
- Found in complexes with one another: EGR1, ELK1.
- Found in complexes with one another: MMP14, MMP2.
- Found in complexes with one another: PRKCA, PRKCB.
- ACTN4 interacts with CALML6.
- ADCY1 interacts with GNAS.
- ATF4 interacts with CGA, FSHB, LHB, PRKACA.
- Each of CACNA1C, CACNA1D, CACNA1F, CACNA1S, CACNA2D2, CACNB1 interacts with PRKCA, PRKCB.
- CALML6 interacts with CAMK2A, LRRC7.
- CDC42 interacts with MAP3K1 [PMID 9305638]; SRC.
- CGA interacts with EGR1, ELK1, JUN.
- EGFR interacts with GRB2 [PMID 1322798, 7506413, 7510700, 7518560, 7527043, 7592693 and 70 more]; HBEGF [PMID 9135143, 12725245, 15358134, 28988771].
- EGR1 interacts with FSHB, LHB, MAPK1.
- ELK1 interacts with FSHB, LHB; MAPK1 [PMID 8586671, 8846788, 9130707, 10644696, 11279280, 11532856 and 13 more].
- FSHB interacts with JUN.
- GNA11 interacts with GNRHR; PLCB1 [PMID 12193606].
- GNAS interacts with GNRHR.
- GNRH1 interacts with GNRHR [PMID 9414473].
- GRB2 interacts with SOS1 [PMID 7510700, 7514169, 7516467, 7527391, 7559490, 7628388 and 64 more].
- HBEGF interacts with MMP14, MMP2.
- HRAS interacts with RAF1 [PMID 7523381, 7862125, 7969158, 8332187, 8332195, 8530446 and 49 more]; SOS1 [PMID 9447984, 9690470, 11560935, 12628188, 15507210, 17084389 and 5 more].
- JUN interacts with LHB; MAPK8 [PMID 7527398, 8001819, 8137421, 8586671, 8621542, 8654373 and 78 more].
- MAP2K1 interacts with MAPK1 [PMID 8670897, 10409742, 10757792, 11134045, 11226259, 11266467 and 14 more]; RAF1 [PMID 1326789, 7527398, 8413257, 8621729, 9311917, 9677429 and 28 more].
- MAP2K3 interacts with MAP3K2 [PMID 9162092]; MAPK14 [PMID 7750576, 8622669, 9162092, 11279118, 17255949, 20213747 and 9 more].
- MAP2K7 interacts with MAP3K1 [PMID 10969079, 14500727, 15866172, 17110930]; MAPK8 [PMID 9207092, 10506143, 10713157, 12659851, 12821118, 13130464 and 9 more].
- PRKCA interacts with RAF1 [PMID 8321321].
- PRKCB interacts with RAF1.

Genes (45): ACTN4, ADCY1, ATF4, CACNA1C, CACNA1D, CACNA1F, CACNA1S, CACNA2D2, CACNB1, CALML6, CAMK2A, CDC42, CGA, EGFR, EGR1, ELK1, FSHB, GNA11, GNAS, GNRH1, GNRHR, GRB2, HBEGF, HRAS, ITPR1, JUN, LHB, LRRC7, MAP2K1, MAP2K3, MAP2K7, MAP3K1, MAP3K2, MAPK1, MAPK14, MAPK8, MMP14, MMP2, PLCB1, PRKACA, PRKCA, PRKCB, RAF1, SOS1, SRC
Small molecules (1): calcium(2+)

Pathway: GnRH Signaling Pathway